Curated lipid reactions of one Oryctolagus cuniculus enzyme (SwissLipids):

1. N-(5Z,8Z,11Z,14Z)-eicosatetraenoyl-taurine + O2 => N-(15S)-hydroperoxy-(5Z,8Z,11Z,13E)-eicosatetraenoyl-taurine (RHEA:50157)
2. O2 + (5Z,8Z,11Z,14Z)-eicosatetraenoate => 15(S)-HPETE (RHEA:16870)

This is ALOX15 (Polyunsaturated fatty acid lipoxygenase ALOX15, P12530), Oryctolagus cuniculus.